Cytosolic phospholipase A2 beta (PLA2G4B, UniProt P0C869)

Organism: Homo sapiens
Cofactors: Calcium
EC: 3.1.1.4

Function
Calcium-dependent phospholipase A2 that selectively hydrolyzes glycerophospholipids in the sn-2 position with a preference for arachidonoyl phospholipids. Has a much weaker activity than PLA2G4A. Isoform 3 has calcium-dependent activity against palmitoyl-arachidonyl-phosphatidylethanolamine and low level lysophospholipase activity but no activity against phosphatidylcholine. Isoform 5 does have activity against phosphatidylcholine.

Reactions catalysed
PC(18:3(9Z,12Z,15Z)/18:2(9Z,12Z)) => α-Linolenic acid + Linoleic acid
PC(14:0/20:4(5Z,8Z,11Z,14Z)) + Water <=> Arachidonic acid + LysoPC(14:0/0:0)
PC(16:0/16:0) => LysoPC(16:0/0:0)
PE(16:0/16:0) => LysoPE(16:0/0:0)

Regulation
Cytosolic phospholipase A2 beta activates (+) Arachidonic acid